Curated chemical-gene interactions, Comparative Toxicogenomics Database
Organism: Rattus norvegicus

The compound results in increased phosphorylation of protein:
- H2ax (PMID 37527026)

The compound results in increased expression of protein:
- Mki67 (PMID 37527026)

Compound: Benzophenoneidum (MeSH D001576)
